Architecture and roles of PTK7 in physiology and in cancer, and overview on the 3 main targeting approaches
Therapeutic targeting of the protein tyrosine kinase-7 in cancer: an overview. Kim Mottard, et al. Oncologist. 2025 Aug;30(8). PMC12395136, F2

Architecture and roles of PTK7 in physiology and in cancer, and overview on the 3 main targeting approaches. The protein tyrosine kinase 7 (PTK7) is composed of 7 Ig-like domains forming the extracellular domain (ECD), one transmembrane (TM) domain followed by an intracellular domain (ICD) without effective kinase activity. PTK7is involved in proliferation, migration, planar cell polarity, and differentiation by modulating the Wnt signaling pathway. In the context of cancer, PTK7 is involved in tumor growth, invasion, and therapeutic resistance. Experimental and clinical strategies for targeting cancer cells via PTK7 include antibody-drug conjugates (ADCs), aptamers and CAR-T cells. Each approach generally combines (1) a PTK7 recognition moeity that can be an immunoglobulin (Ig), a single domain antibody (scFv), or a DNA aptamer; with a (2) cytotoxic entity that can be a chemotherapeutic payload, an antisense oligonucleotide (ASO), or the cytotoxic lymphocyte itself. Figure designed using BioRender software

Possible Homo sapiens genes, matched automatically to the figure's text: PTK7, ECD, SCFV
